Ubiquitin carboxyl-terminal hydrolase (gene USP20, UniProt A7Z056, BMDBP01048)

Organism: Bos taurus
Type: enzyme
EC: 3.4.19.12
General function: Involved in cysteine-type peptidase activity
Specific function: Ubiquitin C-terminal thioester + H(2)O = ubiquitin + a thiol

Associated metabolites:
Zinc